Serac1 (MGI:MGI:2447813)
Organism: Mus musculus
Type: Gene Ontology causal activity model

Annotated activities:
- Serac1 acts causally upstream of or within extracellular matrix organization [direct assay: PMID 18757743]
Other statements:
- Serac1 (located in extracellular matrix) [direct assay: PMID 18757743]